MNXR205369: reaction in the MetaNetX namespace

Reaction: (13S)-hydroperoxy-(9Z,11E)-octadecadienoate (MNXM1104179) + Ferricytochrome c (MNXM1582433) = 13-oxy radical-octadecadienoate (MNXM1372794) + Ferrocytochrome C (MNXM1582439)
Not balanced or not checked.
Compounds:
- (13S)-hydroperoxy-(9Z,11E)-octadecadienoate (MNXM1104179; chebi:57466), C18H31O4, charge -1, SMILES CCCCC[C@@H](/C=C/C=C\CCCCCCCC(=O)[O-])OO
- Ferricytochrome c (MNXM1582433; vmhM:ficytC), C42H52FeN8O6S2, charge 1, SMILES CN=C(O)C(N)CSC(C)C1=C(C)/C2=C/C3=C(C(C)SCC(N)C(=O)[N-]C)C(C)=C(/C=C4NC(=C\C5=N/C(=C\C1=N2)C(C)=C5CCC(=O)O)/C(CCC(=O)[O-])=C\4C)N3.[Fe+3]
- 13-oxy radical-octadecadienoate (MNXM1372794; vmhM:CE5526), C18H30O3, charge -1, SMILES CCCCC[C@@H]1O[C]1C/C=C\CCCCCCCC(=O)[O-]
- Ferrocytochrome C (MNXM1582439; vmhM:focytC), C42H52FeN8O6S2, charge 0, SMILES CN=C(O)C(N)CSC(C)C1=C(C)/C2=C/C3=C(C(C)SCC(N)C(=O)[N-]C)C(C)=C(/C=C4NC(=C\C5=N/C(=C\C1=N2)C(C)=C5CCC(=O)O)/C(CCC(=O)[O-])=C\4C)N3.[Fe+2]

The same reaction in each source database:
- VMH HMR_2443: 13-L-Hydroperoxylinoleic acid + Ferricytochrome c => h + 13-oxy radical-octadecadienoate + Ferrocytochrome C
